Biosynthesis of microcin C7 in Escherichia coli

Organism: Escherichia coli (NCBI taxon 562)
Biosynthetic class: ribosomal, RiPP (RiPP type Microcin)
Locus: X57583.1
Annotation: completeness unknown, quality questionable.

Compounds
- microcin C7: C42H70N18O18PS+, 1177.4568 Da; SMILES C[C@H]([C@@H](C(=O)NCC(=O)N[C@@H](CC(=O)N)C(=O)N[C@@H](C)C(=O)N[C@@H](CC(=O)O)C(=O)N[P+]([O-])(OCCC[NH3+])OC[C@@H]1[C@H]([C@H]([C@@H](O1)N2C=NC3=C2N=CN=C3N)O)O)NC(=O)[C@H](CCCN=C(N)N)NC(=O)[C@H](CCSC)NC=O)O; bioactivity: surfactant; database ids pubchem:101929386

Genes, in cluster order
- mccA (CAA40808.1; 7 aa, + strand)
- mccB (CAA40809.1; 350 aa, + strand). predicted role: biosynthetic; domains Pantocin_Microcin_RRE, ThiF
- mccC (CAA40810.1; 404 aa, + strand)
- mccD (CAA40811.1; 267 aa, + strand). predicted role: biosynthetic, additional
- CAA40812.1 (87 aa, + strand)
- mccE (CAA40813.1; 521 aa, + strand). predicted role: biosynthetic, additional; domains Orn_Arg_deC_N
- mccF (CAA40814.1; 344 aa, - strand)

References: PMID 8522520